Text mining of the figure suggests these Homo sapiens genes: KEAP1, CUL3, MAF

Caption: Four potential mechanisms of action for hit compounds to activate Keap1-Nrf2-ARE pathway. Hit compounds can disrupt binding of Keap1 to Nrf2, facilitate Keap1 ubiquitination, inactivate Nrf2 export signaling, or activate protein kinase cascades for Nrf2 phosphorylation.
Paper: Implementation of a High-Throughput Screen for Identifying Small Molecules to Activate the Keap1-Nrf2-ARE Pathway. Kai Connie Wu, et al. PLoS One. 2012;7(10):e44686. PMC3466241, F7
Pathway figure: Implementation of a High-Throughput Screen for Identifying Small Molecules to Activate the Keap1-Nrf2-ARE Pathway
